Curated chemical-gene interactions, Comparative Toxicogenomics Database
Organism: Homo sapiens

Interactions in context:
- [NAT2 gene polymorphism results in decreased acetylation of Isoniazid] which results in decreased abundance of the compound (PMID 18544910)

Compound: acetylisoniazid (MeSH C510884)
